4-[2-(5-Carboxy-2-hydroxy-3-methoxyphenyl)-2-oxoethylidene]-2-hydroxy-2-pentenedioate (cpd19614) in ModelSEED biochemistry

formula C15H9O10, charge -3, mass 352.0; SMILES COc1cc(C(=O)[O-])cc(C(=O)/C=C(\C=C(/O)C(=O)[O-])C(=O)[O-])c1O; InChIKey VZGTUGLDTXOTPI-KMRISXCNSA-K

Synonyms: (2E,4E)-4-[2-(5-carboxylato-2-hydroxy-3-methoxyphenyl)-2-oxoethylidene]-2-hydroxypent-2-enedioate; OH-DDVA meta-cleavage product

KEGG C18349; MetaCyc CPD-11861

Formed in:
- O2 + 2,2',3-Trihydroxy-3'-methoxy-5,5'-dicarboxybiphenyl => H+ + 4-[2-(5-Carboxy-2-hydroxy-3-methoxyphenyl)-2-oxoethylidene]-2-hydroxy-2-pentenedioate (rxn16136)
Consumed in:
- H2O + 4-[2-(5-Carboxy-2-hydroxy-3-methoxyphenyl)-2-oxoethylidene]-2-hydroxy-2-pentenedioate => H+ + 4-Methylene-2-oxoglutarate + 5-Carboxyvanillic acid (rxn16137)
- H2O + 4-[2-(5-Carboxy-2-hydroxy-3-methoxyphenyl)-2-oxoethylidene]-2-hydroxy-2-pentenedioate => H+ + 5-Carboxyvanillic acid + 4-carboxy-2-hydroxypenta-2,4-dienoate (rxn21201)